methyl arachidonylfluorophosphonate
Chlorocebus aethiops, Comparative Toxicogenomics Database, MeSH C104810

Methyl arachidonylfluorophosphonate results in decreased activity of protein:
- MGLL (PMID 16466961)
